Set: ROMERO_TEV-AT/TEV_DN
Species: Arabidopsis thaliana
Database: PlantGSEA
Description: Transcription factors and regulators, downregulated in TEV-at vs. TEV (TableS5 PubmedID:18545680)
Collection: Literature

Genes (84):
- AT-HSFB2B (winged-helix DNA-binding transcription factor family protein)
- AT1G07520 (GRAS family transcription factor)
- AT1G20823 (RING/U-box superfamily protein)
- AT1G33070 (MADS-box family protein)
- AT1G64620 (Dof-type zinc finger DNA-binding family protein)
- AT1G70790 (Calcium-dependent lipid-binding (CaLB domain) family protein)
- AT1G75710 (C2H2-like zinc finger protein)
- AT2G41835 (zinc finger (C2H2 type, AN1-like) family protein)
- AT2G44940 (Integrase-type DNA-binding superfamily protein)
- AT3G07340 (basic helix-loop-helix (bHLH) DNA-binding superfamily protein)
- AT3G11280 (Duplicated homeodomain-like superfamily protein)
- AT3G43240 (ARID/BRIGHT DNA-binding domain-containing protein)
- AT3G46600 (GRAS family transcription factor)
- AT3G52800 (A20/AN1-like zinc finger family protein)
- AT4G00870 (basic helix-loop-helix (bHLH) DNA-binding superfamily protein)
- AT5G01200 (Duplicated homeodomain-like superfamily protein)
- AT5G07580 (ethylene-responsive transcription factor)
- AT5G51190 (Integrase-type DNA-binding superfamily protein)
- AT5G54630 (zinc finger protein-like protein)
- AT5G58900 (Homeodomain-like transcriptional regulator)
- AT5G59000 (RING/FYVE/PHD zinc finger superfamily protein)
- AT5G59450 (GRAS family transcription factor)
- ATL8 (RING/U-box superfamily protein)
- BBX29 (B-box type zinc finger family protein)
- BBX32 (B-box 32)
- BME3 (Plant-specific GATA-type zinc finger transcription factor family protein)
- BZIP34 (Basic-leucine zipper (bZIP) transcription factor family protein)
- BZIP53 (basic region/leucine zipper motif 53)
- bZIP6 (basic leucine-zipper 6)
- DEAR3 (DREB and EAR motif protein 3)
- DOF1 (DOF zinc finger protein 1)
- ERF104 (ethylene response factor 104)
- ERF11 (ERF domain protein 11)
- ERF13 (ethylene-responsive element binding factor 13)
- ERF2 (ethylene responsive element binding factor 2)
- ERF4 (ethylene responsive element binding factor 4)
- ERF5 (ethylene responsive element binding factor 5)
- ERF7 (ethylene response factor 7)
- ERF9 (erf domain protein 9)
- ESE3 (Integrase-type DNA-binding superfamily protein)
- HAT1 (Homeobox-leucine zipper protein 4 (HB-4) / HD-ZIP protein)
- HAT14 (homeobox leucine zipper protein)
- HB34 (homeobox protein 34)
- HDG1 (homeodomain GLABROUS 1)
- HSFA8 (heat shock transcription factor A8)
- LOV1 (NB-ARC domain-containing disease resistance protein)
- LRP1 (Lateral root primordium (LRP) protein-like protein)
- MIF1 (mini zinc finger 1)
- MYB15 (myb domain protein 15)
- MYB16 (myb domain protein 16)
- MYB25 (myb domain protein 25)
- MYB4 (myb domain protein 4)
- MYB51 (myb domain protein 51)
- MYB73 (myb domain protein 73)
- MYB77 (myb domain protein 77)
- MYR1 (myb-related protein 1)
- NAC062 (NAC domain containing protein 62)
- NF-YC12 (nuclear factor Y, subunit C12)
- PAT1 (GRAS family transcription factor)
- PRE1 (basic helix-loop-helix (bHLH) DNA-binding family protein)
- RGL1 (RGA-like 1)
- RHL41 (C2H2-type zinc finger family protein)
- RING1 (RING/U-box superfamily protein)
- RL6 (RAD-like 6)
- RR5 (response regulator 5)
- SCL13 (SCARECROW-like 13)
- SEP1 (K-box region and MADS-box transcription factor family protein)
- SEP4 (K-box region and MADS-box transcription factor family protein)
- SHA1 (RING/FYVE/PHD zinc finger superfamily protein)
- SHY2 (AUX/IAA transcriptional regulator family protein)
- SPL1 (squamosa promoter binding protein-like 1)
- STZ (salt tolerance zinc finger)
- TCP3 (TEOSINTE BRANCHED 1, cycloidea and PCF transcription factor 3)
- TIP (TCV-interacting protein)
- WRKY11 (WRKY DNA-binding protein 11)
- WRKY17 (WRKY DNA-binding protein 17)
- WRKY33 (WRKY DNA-binding protein 33)
- WRKY40 (WRKY DNA-binding protein 40)
- WRKY46 (WRKY DNA-binding protein 46)
- WRKY53 (WRKY family transcription factor)
- WUS (Homeodomain-like superfamily protein)
- ZAT6 (6)
- ZF1 (zinc-finger protein 1)
- ZFP2 (zinc finger protein 2)
